Source: MetaCyc pathway diagram

Processes:
1. NAD+ + aldehydo-L-galactonate <=> NADH + H+ + D-tagaturonate
   catalysed by: LgoD; LgaC

Pathway name: L-galactonate degradation

Identifier: PWY0-1306
